One subsystem of OptFlux repository model iRsp1095, a genome-scale metabolic model of an organism that the file does not name: 148 reactions.

Boundary reactions, extracellular, leaves the system: Riboflavin; Hypoxanthine; Xanthine; Adenine; Thymine; Guanine; D-Glucuronate; D-Gluconicacid; Potassium; (S)-Lactate; (R)-Malate; Magnesium; Benzoate; (R)-Lactate; Cytosine; Uracil; Urea; beta-Alanine; L-Ornithine; Formaldehyde; Formate; L-Threonine; L-Serine; L-Tryptophan; Glyoxylate; D-Glucose; Acetate; L-Phenylalanine; (R)-2-Methylmalate; 3-Phospho-D-glycerate; Hydrogensulfide; Biotin; Nicotinate; Photon; Dimethylsulfoxide; Dimethylsulfide; 2-Oxopentanoicacid; 2-Oxobutanoate; Succinate; Methanol; (S)-Malate; Fumarate; Pyruvate; Sodium; Calcium; thiamine; CO2; Oxygen; Citrate; Methanethiol; D-Mannose; L-Alanine; Glycine; Glycolaldehyde; 3'-CMP; D-Alanine; 3'-UMP; 3'-GMP; 3'-AMP; 5'-Methylthioadenosine; Selenide; 4-Coumarate; meso-Tartaricacid; Ethanolamine; Dethiobiotin; 5-Methylcytosine; Aminoacetaldehyde; H; 5'-Deoxyadenosine; Mannitol; Sucrose; alpha,alpha-Trehalose; Glycerol; L-proline; betaine; choline; D-Sorbitol; Maltose; NH3; H2O; Nickel; D-Fructose; D-Xylose; D-Ribose; L-Asparagine; L-Aspartate; L-Glutamate; Orthophosphate; 5,6-Dihydrouracil; Cobinamide; Taurine; D-Glycerate; Glutathione; Glutathionedisulfide; D-Alanyl-D-alanine; L-Valine; L-Methionine; L-Isoleucine; Cobamidecoenzyme; Cu2+; Heme; Thiosulfate; sulfate; Molybdate; Zinc; Mn2; Fe2; Co2; putrescine; spermidine; Sulfite; 4-Aminobutyraldehyde; Nitrite; Nitrate; Nitrogen; 3-Sulfopyruvate; D-Arabitol; L-Cysteine; L-Lysine; L-Leucine; L-Glutamine; L-Cysteate; Propanoate; L-Histidine; L-Arginine; D-Proline; D-Aspartate; Hydrogen; Ethanol; D-Phenylalanine; Cholinephosphate; Glycolate; Ribitol; 2-Oxoglutarate; 4-Hydroxy-2-oxoglutarate; D-Altronate; Deoxyribose; 2',3'-CyclicUMP; 2',3'-CyclicCMP; 2',3'-CyclicAMP; 2',3'-CyclicGMP; Xylitol; D-Arabinose; Acetamide; Hippurate; Cys-Gly; D-1-Aminopropan-2-olO-phosphate; Chitobiose.

Subsystem: Exchange reaction